MNXR138337: Fatty acid omega-hydroxylase (12:0)

Reaction: reduced cytochrome P450 (MNXM12867) + dodecanoate (MNXM402) + O2 (MNXM735438) = 12-hydroxydodecanoate (MNXM2457) + oxidized cytochrome P450 (MNXM66023) + H2O (WATER)
Not balanced or not checked.
Compounds:
- reduced cytochrome P450 (MNXM12867; chebi:4058)
- dodecanoate (MNXM402; chebi:18262), C12H23O2, charge -1, SMILES CCCCCCCCCCCC(=O)[O-]
- O2 (MNXM735438; chebi:15379), O2, charge 0, SMILES O=O
- 12-hydroxydodecanoate (MNXM2457; chebi:36204), C12H23O3, charge -1, SMILES O=C([O-])CCCCCCCCCCCO
- oxidized cytochrome P450 (MNXM66023; chebi:4057)
- H2O (WATER; mnx:WATER), H2O, charge 0, SMILES [H]O[H]

The same reaction in each source database:
- BiGG FAH120 (Fatty acid omega-hydroxylase (12:0)): Oxidized flavoprotein (cytochrome P-450) + H2O H2O + Omega hydroxy dodecanoate (n-C12:0) = Reduced flavoprotein (cytochrome P-450) + Dodecanoate (n-C12:0) + O2 O2
